L-lysine biosynthesis via DAP pathway in Shewanella oneidensis (strain ATCC 700550 / JCM 31522 / CIP 106686 / LMG 19005 / NCIMB 14063 / MR-1)

Class: Amino-acid biosynthesis

Sub-pathway: (S)-tetrahydrodipicolinate from L-aspartate
Step 3 of 4: 4-hydroxy-tetrahydrodipicolinate synthase, gene dapA (SO_1879), UniProt Q8EFT7, EC 4.3.3.7
  L-aspartate 4-semialdehyde + pyruvate = (2S,4S)-4-hydroxy-2,3,4,5-tetrahydrodipicolinate + H2O + H(+) [RHEA:34171]
  Location: Cytoplasm
  Function: Catalyzes the condensation of (S)-aspartate-beta-semialdehyde [(S)-ASA] and pyruvate to 4-hydroxy-tetrahydrodipicolinate (HTPA).
  Evidence for the pathway: by sequence model
Step 4 of 4: 4-hydroxy-tetrahydrodipicolinate reductase, gene dapB (SO_1140), UniProt Q8EHS7, EC 1.17.1.8
  (S)-2,3,4,5-tetrahydrodipicolinate + NAD(+) + H2O = (2S,4S)-4-hydroxy-2,3,4,5-tetrahydrodipicolinate + NADH + H(+) [RHEA:35323]
  (S)-2,3,4,5-tetrahydrodipicolinate + NADP(+) + H2O = (2S,4S)-4-hydroxy-2,3,4,5-tetrahydrodipicolinate + NADPH + H(+) [RHEA:35331]
  Location: Cytoplasm
  Evidence for the pathway: by sequence model

Sub-pathway: LL-2,6-diaminopimelate from (S)-tetrahydrodipicolinate (succinylase route)
Step 1 of 3: 2,3,4,5-tetrahydropyridine-2,6-dicarboxylate N-succinyltransferase, gene dapD (SO_1625), UniProt Q8EGH9, EC 2.3.1.117
  (S)-2,3,4,5-tetrahydrodipicolinate + succinyl-CoA + H2O = (S)-2-succinylamino-6-oxoheptanedioate + CoA [RHEA:17325]
  Location: Cytoplasm
  Evidence for the pathway: by sequence model
Step 3 of 3: Succinyl-diaminopimelate desuccinylase, gene dapE (SO_2471), UniProt Q8EEB6, EC 3.5.1.18
  N-succinyl-(2S,6S)-2,6-diaminopimelate + H2O = (2S,6S)-2,6-diaminopimelate + succinate [RHEA:22608]
  Cofactors: Zn(2+), Co(2+)
  Function: Catalyzes the hydrolysis of N-succinyl-L,L-diaminopimelic acid (SDAP), forming succinate and LL-2,6-diaminopimelate (DAP), an intermediate involved in the bacterial biosynthesis of lysine and meso-diaminopimelic acid, an essential component of bacterial cell walls.
  Evidence for the pathway: by sequence model

Sub-pathway: DL-2,6-diaminopimelate from LL-2,6-diaminopimelate
Step 1 of 1: Diaminopimelate epimerase, gene dapF (SO_4308), UniProt Q8E9H5, EC 5.1.1.7
  (2S,6S)-2,6-diaminopimelate = meso-2,6-diaminopimelate [RHEA:15393]
  Location: Cytoplasm
  Evidence for the pathway: by sequence model
